Organism: Homo sapiens

Regulation collected from pathway and interaction resources:
- RAD21 (Double-strand-break repair protein rad21 homolog) inhibits [this gene product] [HINT, SPIKE, Wang; PMID 18219272, 31905366, 37536339]
- HDLBP (Vigilin) activates [this gene product] [BioGRID, Lit-BM-17, SIGNOR; PMID 31917284, 24725430]
- ADNP (Activity-dependent neuroprotector homeobox protein) inhibits [this gene product] [SIGNOR; PMID 31491387]
- CBX4 (E3 SUMO-protein ligase CBX4) activates [this gene product] [SPIKE; PMID 19029252]
- SMAD4 (SMAD family member 4) activates [this gene product] [CancerCellMap, Cui2007, HPRD, NetPath, Wang; PMID 12099698]
- SUMO1 (Small ubiquitin-related modifier 1) activates [this gene product] [SPIKE; PMID 19029252]
- Signalling regulators without a cited paper, each activates [this gene product]: MYC, RPS6KB1, SMAD1, SMAD5, SMAD6, SMAD9 [Wang]; PDS5A+PDS5B+WAPL [KEGG-MEDICUS]
- AR (Androgen receptor) regulates transcription of [this gene product] [HTRIdb; PMID 20610535]
- BCL3 (B-cell lymphoma 3 protein) represses transcription of [this gene product] [ExTRI, SIGNOR, TRRUST; PMID 21912613]
- FOXH1 (Forkhead box protein H1) induces transcription of [this gene product] [TRRUST, DoRothEA confidence D; PMID 19956589]
- FOXP3 (Forkhead box protein P3) regulates transcription of [this gene product] [HTRIdb; PMID 20554955]
- NFKB1 (Nuclear factor NF-kappa-B p105 subunit) represses transcription of [this gene product] [ARACNe-GTEx, ExTRI, SIGNOR, TRRUST, DoRothEA confidence A; PMID 21912613]
- WT1 (Wilms tumor protein) induces transcription of [this gene product] [TRRUST, DoRothEA confidence D; PMID 24534946]
- YY1 (Transcriptional repressor protein YY1) induces transcription of [this gene product] [ARACNe-GTEx, ExTRI, GEREDB, HOCOMOCO, JASPAR, NTNU.Curated, TRRUST, DoRothEA confidence A; PMID 9756895]
- hsa-miR-221 targets the mRNA of [this gene product] [miRTarBase; PMID 23630541]
- SRA1 acts on [this gene product] [LncRNADisease; PMID 20966046, 21496640]
- Binding partners, no direction known: CHD8 [Lit-BM-17, SPIKE; PMID 16949368, 17145710]; RPL31 [HINT, IntAct; PMID 24725430, 33961781, 35271311]; SMAD3 [Cui2007, HPRD, NetPath, Wang; PMID 12099698]; SUZ12 [BioGRID, HINT, Lit-BM-17; PMID 21536749, 18662993]

Intercellular roles and location: intracellular
NetPath pathways: Transforming growth factor beta (TGF-beta) receptor

Target: CTCF
Identifier: P49711
Protein name: Transcriptional repressor CTCF